EC 3.4.13.5: Xaa-methyl-His dipeptidase (BRENDA)
Reaction: Hydrolysis of anserine (beta-alanyl-/-Npi-methyl-L-histidine), carnosine, homocarnosine, glycyl-/-leucine and other dipeptides with broad specificity.
Class: Hydrolases > Acting on peptide bonds (peptidases) > Dipeptidases
Synonyms: acetylhistidine deacetylase, aminoacyl-methylhistidine dipeptidase, aminoacyl-pros-methyl-L-histidine hydrolase, anserinase, ANSN, deacetylase, acetylhistidine, dipeptidase, aminoacylmethylhistidine, EC 3.4.3.4, EC 3.5.1.34, NacHDE, Nalpha-acetylhistidine deacetylase, X-methyl-His dipeptidase, Xaa-methyl-His dipeptidase
KEGG pathways: Arginine and proline metabolism; Histidine metabolism; beta-Alanine metabolism

Yamada, S.; Tanaka, Y.; Sameshima, M.; Furuichi, M. Occurence of Nalpha-acetylhistidine in the muscle and deacetylation by several tissues of nile tilapia (Oreochromis niloticus) (1992), Comp. Biochem. Physiol. B, 103, 579-583.
Organisms: Oreochromis niloticus
Source tissue: muscle

Lenney, J.F.; Baslow, M.H.; Sugiyama, G.H. Similarity of tuna N-acetylhistidine deacetylase and cod fish anserinase (1978), Comp. Biochem. Physiol. B, 61, 253-258.
Organisms: Katsuwonus pelamis
Substrates and products: anserine + H2O -> beta-Ala + 1-methylhistidine (9% of the activity with carnosine); carnosine + H2O -> ?; Gly-His + H2O -> Gly + His (68% of the activity with carnosine); Gly-L-Leu + H2O -> Gly + L-Leu (42% of the activity with carnosine); homocarnosine + H2O -> ? (102% of the activity with carnosine); N-acetyl-L-His + H2O -> His + acetate (62% of the activity with carnosine); N-acetyl-L-methionine + H2O -> L-Met + acetate (12% of the activity with carnosine)
Metals and ions: Co2+ (activates); Zn2+ (activates)
Inhibitors (-): 2-mercaptoethanol; Chloropromazine; dithiothreitol; EDTA (restored by Zn2+ and Co2+); Hg2+ (HgCl2); PCMB; phenylmethylsulfonyl fluoride; phosphate; Trifluorperazine
Specific activity: 0.175 µmol/min/mg
Source tissue: brain (very rich source); gall bladder (trace amounts); intestine (moderate activity); liver (moderate activity); ovary (trace amounts); spleen (trace amounts); stomach (trace amounts); vitreous humor (very rich source); white muscle (trace amounts)
pH optimum: 6-7
pH range: 5.2-8.5 (50% of maximal activity at pH 5.2 and at pH 8.5)
pH stability: 4 (unstable at); 4.7-6.4 (maximal stability at 30°C, pH 4.7-6.4, in presence of ZnSO4); 8.5 (unstable at)
Thermal stability: 30 °C (maximal stability at 30°C, pH 4.7-6.4, in presence of ZnSO4)

Jones, N.R. The free amino acids of fish. 1-Methylhistidine and beta-alanine liberation by skeletal muscle anserinase of codling (Gadus callarias) (1955), Biochem. J., 60, 81-87.
Organisms: Gadus morhua callarias
Substrates and products: anserine + H2O -> beta-Ala + 1-methylhistidine
Metals and ions: Co2+ (0.1 mM, 20% activation); Zn2+ (activates)
Inhibitors (-): Ag+ (1 mM, 90% inhibition); Co2+ (1 mM, 10% inhibition); cyanide; Cys (90% inhibition at 1 mM, 40% inhibition at 0.1 mM); Fe3+ (1 mM, 94% inhibition); Mn2+ (1 mM, 30% inhibition); Pb2+ (1 mM, 80% inhibition)
Source tissue: muscle (skeletal)
pH optimum: 7.3 (anserine)
pH range: 6-8 (pH 6.0: about 35% of maximal activity, pH 8.0: about 55% of maximal activity)
Purification: partial

Baslow, M.H.; Lenney, J.F. Alpha-N-acetyl-L-histidine amidohydrolase activity from the brain of the skipjack tuna Katsuwonus pelamis (1967), Can. J. Biochem., 45, 337-349.
Organisms: Katsuwonus pelamis
Natural substrates and products: enzyme may be required to degrade N-acetyl-L-histidine after formation of a transient capsular complex
Substrates and products: no activity with: N-acetylhistamine, N-acetyl-L-Trp, N-acetyl-L-Tyr, N-acetyl-L-Ala, N-acetyl-L-Val, N-acetylglycine, N-acetyl-L-Glu, N-acetyl-L-Asp, N-acetyl-L-Cys, N-acetyl-L-Orn; N-acetyl-L-His + H2O -> His + acetate; N-acetyl-L-methionine + H2O -> L-Met + acetate
Specific activity: 0.13 µmol/min/mg
Source tissue: lens (cortex, concentrated in the capsule at levels up to 3 mg/ml)
Molecular weight: 83000 Da (gel filtration)
pH optimum: 7-7.3
pH range: 6.5-7.8 (activity is sharply reduced below pH 6.5 and above pH 7.8)

Yamada, S.; Tanaka, Y.; Sameshima, M.; Furuichi, M. Properties of Nalpha-acetylhistidine deacetylase in brain of rainbow trout Oncorhynchus mykiss (1993), Comp. Biochem. Physiol. B, 106, 309-315.
Organisms: Oncorhynchus mykiss
Substrates and products: anserine + H2O -> beta-Ala + 1-methylhistidine (16% of the activity with N-acetyl-L-His, brain enzyme); carnosine + H2O -> ? (83% of the activity with N-acetyl-L-His, brain enzyme); Gly-Gly + H2O -> Gly + Gly (385% of the activity with N-acetyl-L-His); Gly-L-His + H2O -> Gly + L-His (110% of the activity with N-acetyl-L-His, brain enzyme); Gly-L-Leu + H2O -> Gly + L-Leu (832% of the activity with N-acetyl-L-His, brain enzyme); homocarnosine + H2O -> ? (67% of the activity with N-acetyl-L-His, brain enzyme); L-Ala-L-His + H2O -> L-Ala + L-His (105% of the activity with N-acetyl-L-His, brain enzyme); L-Leu-Gly + H2O -> L-Leu + Gly (101% of the activity with N-acetyl-L-His, brain enzyme); N-acetyl-L-Glu + H2O -> L-Glu + acetate (23% of the activity with N-acetyl-L-His, brain enzyme); N-acetyl-L-His + H2O -> His + acetate; N-acetyl-L-Leu + H2O -> L-Leu + acetate (110% of the activity with N-acetyl-L-His, brain enzyme); N-acetyl-L-methionine + H2O -> L-Met + acetate (254% of the activity with N-acetyl-L-His, brain enzyme); N-acetyl-L-Trp + H2O -> L-Trp + acetate (30% of the activity with N-acetyl-L-His, brain enzyme); Nalpha-chloroacetyl-L-Leu + H2O -> L-Leu + chloroacetate (1235% of the activity with N-acetyl-L-His, brain enzyme)
Inhibitors (-): 1,10-phenanthroline; ATP; bestatin (0.01 mM, 15% inhibition of the enzyme from eye, 1% inhibition of the enzyme from brain); CoA; Cu2+; EDTA; Hg2+; Pb2+; PCMB
Specific activity: 1.03 µmol/min/mg (brain); 1.27 µmol/min/mg (eye)
Source tissue: brain (all regions of the brain except for the spinal cord and the optic nerve); eye
Subunits: dimer (2 * 55000, SDS-PAGE)
Molecular weight: 55000 Da (2 * 55000, SDS-PAGE); 120000 Da (brain and eye enzyme, gel filtration)
pH optimum: 6-6.5
pH range: 5-9 (less than 10% of maximal activity at pH 5.0 and 9.0)
Temperature optimum: 50 °C
Temperature range: 10-60 °C (10°C: about 50% of maximal activity, brain and eye enzyme, 60°C, about 40% of maximal activity, brain enzyme, 60°C: about 90% of maximal activity, eye enzyme)
pH stability: 5.2-8.1 (maximal stability)

Yamada, S.; Tanaka, Y.; Ando, S. Purification and sequence identification of anserinase (2005), FEBS J., 272, 6001-6013.
Organisms: Oreochromis niloticus
Protein: ansn (Q3LHN4) (anserinase precursor)
Substrates and products: Ala-His + H2O -> Ala + His; Ala-Pro + H2O -> Ala + Pro; anserine + H2O -> beta-alanine + 3-methyl-L-histidine; carnosine + H2O -> beta-alanine + L-His; Gly-Gly + H2O -> Gly; His-Gly + H2O -> His + Gly; homocarnosine + H2O -> 4-aminobutyric acid + L-His; Leu-Gly + H2O -> Leu + Gly; Nalpha-acetyl-L-His + H2O -> His + acetate; Nalpha-chloro-acetyl-L-Leu + H2O -> chloroacetate + Leu; Pro-Gly + H2O -> Pro + Gly
Metals and ions: sequence analysis shows that the enzyme is a member of the M20A metallopeptidase subfamily
Specific activity: 9.27 µmol/min/mg
Source tissue: brain; kidney; retina; skeletal muscle
Subunits: x * 53311, calculated from sequence
Molecular weight: 53311 Da (x * 53311, calculated from sequence); 120000 Da (gel filtration)
pI: 5.3 (calculated from sequence)
Names used: anserinase; Xaa-methyl-His dipeptidase

McDonald, J.K. X-methyl-His dipeptidase (2004), Handbook of proteolytic enzymes (Barrett, A. J. , Rawlings, N. D. , Woessner, J. F. , eds. ) Academic Press, 2, 2109-2110.
Organisms: Katsuwonus pelamis
Substrates and products: Gly-His + H2O -> Gly + His; Gly-Leu + H2O -> Gly + Leu
Source tissue: brain; ocular fluid
Molecular weight: 120000 Da (gel filtration)
Purification: partial
Names used: aminoacyl-pros-methyl-L-histidine hydrolase; X-methyl-His dipeptidase

Oku, T.; Ando, S.; Tsai, H.C.; Yamashita, Y.; Ueno, H.; Shiozaki, K.; Nishi, R.; Yamada, S. Purification and identification of two carnosine-cleaving enzymes, carnosine dipeptidase I and Xaa-methyl-His dipeptidase, from Japanese eel (Anguilla japonica) (2012), Biochimie, 94, 1281-1290.
Organisms: Anguilla japonica
Protein: ansn (A4F1S8)
Substrates and products: Gly-Gly + H2O -> 2 Gly (306% of the activity with L-Ala-L-His); Gly-L-Leu + H2O -> Gly + L-Leu (352% of the activity with L-Ala-L-His); L-Ala-L-His + H2O -> L-Ala + L-His; L-Pro-Gly + H2O -> L-Pro + Gly (180% of the activity with L-Ala-L-His); Nalpha-chloroacetyl-L-Leu + H2O -> chloroacetic acid + L-Leu (501% of the activity with L-Ala-L-His)
Source tissue: liver (mRNA is strongly expressed in the liver of Japanese eel); muscle
Subunits: x * 52661, calculated
Molecular weight: 52661 Da (x * 52661, calculated)
pI: 5.2 (calculated)
Purification: from skeletal muscle
Names used: anserinase; ANSN

Pirone, L.; Di Gaetano, S.; Rizzarelli, E.; Bellia, F.; Pedone, E. Focusing on the functional characterization of the anserinase from Oreochromis niloticus (2019), Int. J. Biol. Macromol., 130, 158-165 .
Organisms: Oreochromis niloticus
Protein: ansn (Q3LHN4)
Substrates and products: anserine + H2O -> beta-alanine + 3-methyl-L-histidine; homocarnosine + H2O -> 4-aminobutyric acid + L-His
Post-translational modification: no glycoprotein
Subunits: octamer (8 * 58309, calculated from sequence)
Molecular weight: 450000 Da (dynamic light scattering, both in presence and absence of Mn2+, recombinant protein)
Cloning: expression both in Escherichia coli and HEK 293 cell
Names used: anserinase; ANSN